Regulator: NKX3-1 (NK3 homeobox 1)
Organism: Homo sapiens
Source: CollecTRI2
Regulator class: DNA-binding transcription factor
Content: signed links from curated resources and from text mining of abstracts (ExTRI2); counts in brackets are statements of an increase or a decrease

Activated targets (23):
- CDKN1A (cyclin dependent kinase inhibitor 1A): ExTRI2 (2 up, 0 down); PMID 23836514, 22911881
- GNRH1 (gonadotropin releasing hormone 1): ExTRI2; PMID 32946574, 6552009
- DRAIC (downregulated RNA in cancer, inhibitor of cell invasion and migration): ExTRI2 (2 up, 0 down); PMID 25700553
- ATM (ATM serine/threonine kinase): ExTRI2 (3 up, 0 down); PMID 23890999, 20395202
- PCAT19 (prostate cancer associated transcript 19): ExTRI2; PMID 30033362
- FEM1B (fem-1 homolog B): ExTRI2; PMID 34350121
- CASP3 (caspase 3): ExTRI2, GOA, GEREDB (4 up, 0 down); PMID 20599703
- SPDEF (SAM pointed domain containing ETS transcription factor): ExTRI2; PMID 34350121
- NKX3-1 (NK3 homeobox 1): GOA; PMID 20716579
- RAB3B (RAB3B, member RAS oncogene family): ExTRI2; PMID 22083957
- SRF (serum response factor): GEREDB; PMID 11980664
- BAX (BCL2 associated X, apoptosis regulator): ExTRI2, GOA, GEREDB (3 up, 1 down); PMID 17486276, 19266349
- RAB6A (RAB6A, member RAS oncogene family): ExTRI2; PMID 22083957
- PCAT4 (prostate cancer associated transcript 4): ExTRI2, HTRI, GEREDB (8 up, 0 down); PMID 18454873, 17468839
- ACTG2 (actin gamma 2, smooth muscle): ExTRI2, TRRUST, GOA, SIGNOR, NTNU Curated (8 up, 0 down); PMID 19797053, 10993896, 12450213, 18296735
- IGFBP3 (insulin like growth factor binding protein 3): ExTRI2, GEREDB (7 up, 0 down); PMID 19258508, 24386513
- FOXA2 (forkhead box A2): ExTRI2; PMID 23060003
- KDM6A (lysine demethylase 6A): ExTRI2; PMID 27339988
- FOXO1 (forkhead box O1): ExTRI2 (3 up, 0 down); PMID 28972178
- CDKN1B (cyclin dependent kinase inhibitor 1B): NTNU Curated; PMID 23836514
- FLNC (filamin C): ExTRI2; PMID 18501120
- ATR (ATR checkpoint kinase): ExTRI2; PMID 20395202
- UTY (ubiquitously transcribed tetratricopeptide repeat containing, Y-linked): ExTRI2; PMID 27339988

Repressed targets (34):
- AKT1 (AKT serine/threonine kinase 1): ExTRI2 (0 up, 2 down); PMID 33121495, 16697957, 36963524
- AR (androgen receptor): ExTRI2, TRRUST, GOA, SIGNOR, GEREDB (1 up, 5 down); PMID 16697957, 18360715, 20363913, 22083957
- ASCL1 (achaete-scute family bHLH transcription factor 1): ExTRI2; PMID 23060003
- AURKA (aurora kinase A): ExTRI2; PMID 34625072
- BCL2 (BCL2 apoptosis regulator): ExTRI2, GOA, GEREDB (0 up, 2 down); PMID 17486276, 19266349
- CAMKK2 (calcium/calmodulin dependent protein kinase kinase 2): ExTRI2 (1 up, 1 down); PMID 30088395
- CCND1 (cyclin D1): ExTRI2, TRRUST (0 up, 2 down); PMID 22179513
- CISD2 (CDGSH iron sulfur domain 2): ExTRI2; PMID 32450005
- CLU (clusterin): ExTRI2, GOA (0 up, 2 down); PMID 19597465
- CPT1B (carnitine palmitoyltransferase 1B): ExTRI2 (1 up, 1 down); PMID 30088395
- CTSE (cathepsin E): GOA; PMID 19597465
- EREG (epiregulin): ExTRI2; PMID 18794125
- ERG (ETS transcription factor ERG): ExTRI2 (0 up, 4 down); PMID 24418414, 25977336, 25780911
- ESR1 (estrogen receptor 1): ExTRI2, TRRUST, GOA (0 up, 2 down); PMID 18794125
- FOS (Fos proto-oncogene, AP-1 transcription factor subunit): ExTRI2, TRRUST (0 up, 2 down); PMID 22179513
- HADHB (hydroxyacyl-CoA dehydrogenase trifunctional multienzyme complex subunit beta): ExTRI2; PMID 28890397
- HMOX1 (heme oxygenase 1): ExTRI2; PMID 32450005
- IGF1R (insulin like growth factor 1 receptor): ExTRI2, TRRUST, GOA (2 up, 5 down); PMID 22179513, 18360715
- KCNH2 (potassium voltage-gated channel subfamily H member 2): ExTRI2, NTNU Curated (0 up, 4 down); PMID 17311278
- KLK3 (kallikrein related peptidase 3): ExTRI2, TRRUST, GOA (0 up, 4 down); PMID 17483333, 18360715, 15523673, 11809674, 16201967
- LCP1 (lymphocyte cytosolic protein 1): ExTRI2 (1 up, 1 down); PMID 26148677
- MAZ (MYC associated zinc finger protein): ExTRI2 (0 up, 2 down); PMID 30088395
- MSX1 (msh homeobox 1): ExTRI2; PMID 28151996
- NOS2 (nitric oxide synthase 2): ExTRI2; PMID 32450005
- POU5F1 (POU class 5 homeobox 1): ExTRI2; PMID 27065334
- QSOX1 (quiescin sulfhydryl oxidase 1): ExTRI2, GOA; PMID 19597465, 16061659
- RAMP1 (receptor activity modifying protein 1): ExTRI2, NTNU Curated (0 up, 2 down); PMID 23867798
- SOD3 (superoxide dismutase 3): ExTRI2; PMID 32450005
- SOX9 (SRY-box transcription factor 9): ExTRI2; PMID 20103652
- SPRR2A (small proline rich protein 2A): GOA; PMID 19597465
- SYP (synaptophysin): ExTRI2; PMID 34625072
- TMPRSS2 (transmembrane serine protease 2): ExTRI2, TRRUST (0 up, 3 down); PMID 24418414, 25780911
- TWIST1 (twist family bHLH transcription factor 1): ExTRI2, NTNU Curated (0 up, 5 down); PMID 23368843
- VEGFC (vascular endothelial growth factor C): ExTRI2, GOA, GEREDB (1 up, 5 down); PMID 18974119, 23836514

Targets with no sign in the literature, given a positive sign by the database's default rules (12):
- DCTN6 (dynactin subunit 6): ExTRI2; PMID 23836514
- GPX2 (glutathione peroxidase 2): ExTRI2; PMID 16061659
- GPX3 (glutathione peroxidase 3): ExTRI2; PMID 16061659
- HMGB3 (high mobility group box 3): ExTRI2; PMID 27268919
- MIR17HG (miR-17-92a-1 cluster host gene): ExTRI2; PMID 20855495
- MKI67 (marker of proliferation Ki-67): ExTRI2; PMID 33094683
- NKX3-2 (NK3 homeobox 2): GEREDB; PMID 12204261
- PRDX6 (peroxiredoxin 6): ExTRI2; PMID 16061659
- PRM3 (protamine 3): ExTRI2; PMID 28890397
- SIX6 (SIX homeobox 6): ExTRI2, TRRUST; PMID 22848398
- TACR3 (tachykinin receptor 3): ExTRI2; PMID 34200131
- VEGFA (vascular endothelial growth factor A): TRRUST; PMID 18974119
